TRIM75 (Homo sapiens): relations recorded in Comparative Toxicogenomics Database

TRIM75 is affected by benzo[a]pyrene [PMID 27901495]; cadmium atom [PMID 36602393].